Organism: Homo sapiens
Category: Drug Action

## Compounds and other labels in the diagram
Ceftriaxone

Pathway: Ceftriaxone Drug Metabolism Action Pathway (PW145298)